Structures of CLEC-2 and podoplanin
Platelets and cancer-associated thrombosis: focusing on the platelet activation receptor CLEC-2 and podoplanin. Katsue Suzuki-Inoue. Hematology Am Soc Hematol Educ Program. 2019 Dec 6;2019(1):175-181. PMC6913448, Figure 1

Structures of CLEC-2 and podoplanin. (A) CLEC-2 structure and its signal transduction pathway. CLEC-2 is cross-linked by podoplanin (endogenous ligand) or by rhodocytin (a platelet-activating snake venom) and undergoes tyrosine phosphorylation of hemi-ITAM (single YITL motif) by the Src family kinases. Then, the tyrosine kinase Syk binds to the phosphorylated ITAM motifs via its Src homology 2 (SH2) domains, which further increases Syk kinase activity. Syk phosphorylates adaptor proteins, LAT and SLP-76, which further activates downstream signaling molecules, including Bruton tyrosine kinase (Btk) and PLCγ2. PLCγ2 hydrolyzes phosphatidylinositol 4,5-bisphosphate (PIP2) to generate diacylglycerol (DG) and inositol 1,4,5-trisphosphate (IP3), which leads to protein kinase C (PKC) activation and increase in Ca2+ mobilization from the open canalicular system (corresponding to endoplasmic reticulum), respectively. (B) Podoplanin structure. Podoplanin contains 4 platelet aggregation–stimulating (PLAG) domains, which are tandemly repeated and highly conserved. The podoplanin cytoplasmic domain is constitutively associated with ezrin/radixin/moesin (ERM) protein. Podoplanin clustering leads to functional effects through regulation of the actin cytoskeleton through ERM. pY, phosphorylated tyrosine.

Candidate Homo sapiens genes, from OCR of the figure and alias matching: LAT, BTK, SRC, SYK
